Pathway figure: PKR at the crossroads of virus sensing, innate immune signaling, and stress response pathways
Paper: Dance with the Devil: Stress Granules and Signaling in Antiviral Responses. Nina Eiermann, et al. Viruses. 2020 Sep;12(9):984. PMC7552005, F1
Candidate Homo sapiens genes, from OCR of the figure and alias matching: EIF2A, MAVS, ATF4, TBK1, XIAP, IRF3, TRAF5, TRAF3, TRAF2, TRAF6

Caption: PKR at the crossroads of virus sensing, innate immune signaling, and stress response pathways. Cells evolved several cytosolic sentinels that detect virus infection and initiate defense mechanisms, including innate immune and stress responses. Cytosolic nucleic acid sensors RIG-I, MDA5, and cGAS signal via the mitochondrial adapter protein MAVS and the ER-adapter protein STING, triggering downstream signaling cascades via the IKK complex (IKKγ, IKKα, IKKβ) and IKKε/IKKγ/TBK1. The IKK complex phosphorylates the NF-κB (p50, p65) inhibitor IκB, whose degradation enables the nuclear translocation of NF-κB and transcriptional activation of IFN-β and pro-inflammatory cytokines. TBK1, on the other hand, phosphorylates IRF3/7, whose nuclear translocation mediates the transcriptional activation of IFN-α/β (left side). Cytosolic dsRNA that accumulates during viral replication is sensed by the stress kinase PKR. As a consequence, phosphorylation of eIF2α strongly represses the translation of most cellular mRNAs, while the translation of factors related to the stress response (ATF4, CHOP, and GADD34) or cell survival (XIAP and Bcl-2) is selectively favored (right side). The other eIF2α-kinases, GCN2, PERK, and HRI, contribute to translation suppression by detecting virus-induced changes in cellular homeostasis such as nutrient deprivation and accumulation of reactive oxygen species (ROS) or unfolded proteins in the ER. In the cytosol, untranslated mRNAs condense together with numerous RBPs and form SGs (1). Upon infection with certain viruses, innate immune sensors, PKR, regulators of stress and immune sensors, and interferon (IFN)-induced effectors localize in stress granules (SGs) together with viral RNA or DNA, forming a signaling platform (2) that coordinates and potentiates the antiviral response (3,4,5). PKR is at the crossroads of stress and innate immune signaling pathways: PKR interacts with RIG-I, promotes its activation, and amplifies the downstream signaling cascade (6). A similar interaction exists with cGAS (7). PKR promotes MDA5 filament formation, is activated by MDA5 to enhance downstream MAVS signaling (8), and, in turn, can also be activated by MAVS (9). PKR affects pro-inflammatory responses by interacting with TRAFs to activate the NF-κB signaling and potentially the JNK/p38 MAPK pathway leading to AP-1 activation (10), or directly regulates NF-κB activity via phosphorylation of IκB and IKK (11). Finally, PKR is involved in controlling the stability and translation of IFN mRNAs (12). Black arrows indicate signaling pathways; dashed red arrows indicate crossroads between stress response pathways, innate immune signaling, and SGs.
